A compound

[Properties]
  Formula: C11H11N5
  Exact mass: 213.1014
  Mol weight: 213.24

The compound described above: Phenazopyridine
KEGG compound C07429
Also called: 3-(Phenylazo)-2,6-pyridinediamine

[Comment]
  Same as: D08346

[Cross-references]
  CAS: 94-78-0
  PubChem: 9633
  ChEBI: 71416
  NIKKAJI: J4.703A
